MNXR117391: rhamnogalacturonan hydrolase

Reaction: [rhamnogalacturonan I oligosaccharide]-beta-D-galacturonate (MNXM21562) + alpha-L-rhamnoside (MNXM735758) = a rhamnogalacturonan type I (MNXM740403) + H2O (WATER)
Not balanced or not checked.
Compounds:
- [rhamnogalacturonan I oligosaccharide]-beta-D-galacturonate (MNXM21562; metacycM:Rhamnogalacturonan-D-galacturonate), C6H9O7*, charge 0, SMILES [*]O[C@@H]1[C@H](O)[C@@H](O)[C@H](O)O[C@@H]1C(=O)O
- alpha-L-rhamnoside (MNXM735758; chebi:27848), C6H11O5*, charge 0, SMILES [*]O[C@@H]1O[C@@H](C)[C@H](O)[C@@H](O)[C@H]1O
- a rhamnogalacturonan type I (MNXM740403; metacycM:Rhamnogalacturonans-I), C24H34O21*2, charge -2, SMILES [*]O[C@@H]1O[C@@H](C)[C@H](O)[C@@H](O)[C@H]1O[C@H]1O[C@H](C(=O)[O-])[C@H](O[C@@H]2O[C@@H](C)[C@H](O)[C@@H](O)[C@H]2O[C@H]2O[C@H](C(=O)[O-])[C@H](O[*])[C@H](O)[C@H]2O)[C@H](O)[C@H]1O
- H2O (WATER; mnx:WATER), H2O, charge 0, SMILES [H]O[H]
EC numbers: 3.2.1.171 (rhamnogalacturonan hydrolase)

The same reaction in each source database:
- MetaCyc RXN-12172: a rhamnogalacturonan type I + H2O => [rhamnogalacturonan I oligosaccharide]-beta-D-galacturonate + alpha-L-rhamnose-[rhamnogalacturonan I oligosaccharide]
